Unassigned in Escherichia coli UMN026
Subsystem of iECUMN_1333, a genome-scale metabolic model of Escherichia coli UMN026. It holds 27 reactions and 34 genes.

- Trans-Aconitate ⇌ Cis-Aconitate in the cytosol. Aconitate isomerase (spontaneous) (EC 5.3.3.7), spontaneous (no gene).
- Trans-Aconitate + S-Adenosyl-L-methionine → E-3-carboxy-2-pentenedioate 6-methyl ester + S-Adenosyl-L-homocysteine in the cytosol. Trans-aconitate methyltransferase (EC 2.1.1.144), encoded by tam.
- Applipoprotein + Phosphatidylethanolamine (dihexadecanoyl, n-C16:0) → 2-Acyl-sn-glycero-3-phosphoethanolamine (n-C16:0) + Lipoprotein in the periplasm. Apolipoprotein N-acyltransferase (phosphatidylethanolamine, periplasm), encoded by lnt and lpp.
- Applipoprotein + Phosphatidylglycerol (dihexadecanoyl, n-C16:0) → 2-Acyl-sn-glycero-3-phosphoglycerol (n-C16:0) + Lipoprotein in the periplasm. Apolipoprotein N-acyltransferase (phosphatidylglycerol, periplasm), encoded by lnt and lpp.
- ATP + CO2 + Ammonium ⇌ ADP + Carbamoyl phosphate + 2 H+ in the cytosol. Carbamate kinase (EC 2.7.2.2), encoded by ybcF or yahI or yqeA.
- 2 Hydrogen peroxide → 2 H2O + O2 in the cytosol. Catalase (EC 1.11.1.21, 1.11.1.6), encoded by katE or katG. Closed in the default model.
- Choline + NAD+ → Betaine aldehyde + H+ + NADH in the cytosol. Choline dehydrogenase (EC 1.1.1.1), encoded by betA.
- Betaine aldehyde + H2O + NAD+ → Glycine betaine + 2 H+ + NADH in the cytosol. Betaine-aldehyde dehydrogenase (EC 1.2.1.8), encoded by betB.
- Betaine aldehyde + H2O + NADP+ → Glycine betaine + 2 H+ + NADPH in the cytosol. Betaine-aldehyde dehydrogenase (EC 1.2.1.8), encoded by betB.
- Hydrogen cyanide + Thiosulfate → H+ + Sulfite + Thiocyanate in the cytosol. Cyanide sulfurtransferase (EC 2.8.1.1), encoded by glpE.
- Periplasmic protein disulfide isomerase I (reduced) [periplasm] + Ubiquinone-8 [cytosol] → Periplasmic protein disulfide isomerase I (oxidized) [periplasm] + Ubiquinol-8 [cytosol]. DsbA protein reoxidation reaction (aerobic), encoded by dsbA and dsbB.
- Periplasmic protein disulfide isomerase I (reduced) [periplasm] + Menaquinone 8 [cytosol] → Periplasmic protein disulfide isomerase I (oxidized) [periplasm] + Menaquinol 8 [cytosol]. DsbA protein reoxidation reaction (anaerobic), encoded by dsbA and dsbB.
- Protein disulfide isomerase II (oxidized) + 2 Reduced glutathione → Protein disulfide isomerase II (reduced) + Oxidized glutathione in the periplasm. DsbC:glutathione thiotransferase, encoded by dsbC.
- Fused thiol:disulfide interchange protein (oxidized) + Reduced thioredoxin → Fused thiol:disulfide interchange protein (reduced) + Oxidized thioredoxin in the cytosol. DsbD reductase, encoded by (dipZ and trxC) or (dipZ and trxA).
- Periplasmic disulfide isomerase/thiol-disulphide oxidase (oxidized) + 2 Reduced glutathione → Periplasmic disulfide isomerase/thiol-disulphide oxidase (reduced) + Oxidized glutathione in the periplasm. DsbG:glutathione thiotransferase, encoded by dsbG.
- 2 Flavodoxin semi oxidized + NADPH → 2 Flavodoxin reduced + H+ + NADP+ in the cytosol. Flavodoxin reductase (NADPH), encoded by (fldA and fpr) or (fldB and fpr).
- 2 Reduced glutathione + Hydrogen peroxide → Oxidized glutathione + 2 H2O in the cytosol. Glutathione peridoxase (EC 1.11.1.9), encoded by btuE.
- Glutaredoxin (oxidized) + 2 Reduced glutathione → Glutaredoxin (reduced) + Oxidized glutathione in the cytosol. Glutaredoxin reductase (EC 1.8.4.2), encoded by grxB or grxC or ydhD or grxA.
- CO2 + H2O ⇌ H+ + Bicarbonate in the cytosol. HCO3 equilibration reaction (EC 4.2.1.1), encoded by can or cynT.
- Oxalureate + Phosphate → Carbamoyl phosphate + Oxamate in the cytosol. Oxamate transcarbamoylase (EC 2.1.3.5), no gene assigned.
- H2O + Phosphonate → Hydrogen + Phosphate in the periplasm. Phosphonate hydrogenase (periplasm), encoded by phoA.
- 2 H+ + 2 Superoxide anion → Hydrogen peroxide + O2 in the cytosol. Superoxide dismutase (EC 1.15.1.1), encoded by sodA or sodB. Closed in the default model.
- 2 H+ + 2 Superoxide anion → Hydrogen peroxide + O2 in the periplasm. Superoxide dismutase (EC 1.15.1.1), encoded by sodC. Closed in the default model.
- ATP + H2O + Selenide → AMP + Phosphate + Selenophosphate in the cytosol. Selenophosphate synthase (EC 2.7.9.3), encoded by selD.
- Hydrogen peroxide + Reduced thioredoxin → 2 H2O + Oxidized thioredoxin in the cytosol. Hydrogen peroxide reductase (thioredoxin) (EC 1.11.1.15, 1.11.1.16), encoded by (bcp and trxA) or (bcp and trxC) or btuE.
- 2 H2O + O2 + Urate → Allantoin + CO2 + Hydrogen peroxide in the cytosol. Uricase (EC 1.7.3.3), no gene assigned.
- Flavodoxin (oxidized) - obsolete + H+ + NADPH → Flavodoxin (reduced) - obsolete + NADP+ in the cytosol. Flavodoxin reductase (NADPH) (EC 1.19.1.1), encoded by (fldA and fpr) or (fldB and fpr).

Genes: tam, lnt, lpp, ybcF, yahI, yqeA, betB, katE, katG, betA, glpE, dsbA, dsbB, dsbC, dipZ, trxC, trxA, dsbG, fldA, fpr, fldB, btuE, grxB, grxC, ydhD, grxA, can, cynT, phoA, sodA, sodB, sodC, selD, bcp